Organism: Saccharomyces cerevisiae S288C

Components:
PEX1 (Peroxisomal ATPase PEX1, UniProt P24004), 3 copies
PEX6 (Peroxisomal ATPase PEX6, UniProt P33760), 3 copies
PEX15 (Peroxisomal membrane protein PEX15, UniProt Q08215)

Rhea reactions: RHEA:13065
PDB structures: 8c0w, 8C0V
EMDB maps: EMD-16373, EMD-16372
Evidence: physical interaction evidence used in manual assertion (ECO:0000353); intact:EBI-6110058
References: PMID 22500805, PMID 38036174, PMID 31652724

Complex: Peroxisomal receptor export module complex
Complex Portal accession: CPX-1901
Also called: PEX1-PEX6-PEX15 complex; REM complex

Processive protein translocase that mediates the ATP-dependent relocation and recycling of the peroxisomal targeting signal import receptor PEX5 (P35056) from the peroxisomal membrane to the cytosol, where it is then available for another round of protein import. The PEX1-PEX6 heterohexamer acts as a p97/CDC48-like ATPase that threads monoubiquitinated PEX5 through its central pore.

Properties: PEX1-PEX6 form a hetero-hexameric ring with alternating PEX1 and PEX6 subunits and a large central pore. The PEX1-PEX6 heterohexamer is recruited to the peroxisomal membrane via a nucleotide-dependent interaction of PEX6 with the cytosolic domain of the tail-anchored membrane protein PEX15.

Gene Ontology: peroxisomal membrane (GO:0005778); ATPase complex (GO:1904949); ATPase activity (GO:0016887); protein import into peroxisome matrix, receptor recycling (GO:0016562)